ModelSEED biochemistry: compounds

mogroside IE (cpd34342): formula C36H62O9, charge 0, mass 638.88; SMILES C[C@H](CC[C@@H](O)C(C)(C)O)[C@H]1CC[C@@]2(C)[C@@H]3CC=C4[C@@H](CC[C@H](O[C@@H]5O[C@H](CO)[C@@H](O)[C@H](O)[C@H]5O)C4(C)C)[C@]3(C)[C@H](O)C[C@]12C; InChIKey LLZGAVAIPZROOJ-FDWAMWGASA-N; synonyms (1S,4R,9beta,11alpha,24R)-11,24,25-trihydroxy-9,10,14-trimethyl-4,9-cyclo-9,10-secocholest-5-en-1-yl beta-D-glucopyranoside; (24R)-cucurbit-5-ene-3beta,11alpha,24,25-tetrol 3-beta-D-glucoside; 3-O-beta-D-glucosylmogrol; mogrol 3-O-beta-D-glucoside; MetaCyc CPD-20464; ChEBI 138975; reaction: UDP-glucose + (23R)-cucurbit-5-ene-3beta,11alpha,23,25-tetraol <=> UDP + H+ + mogroside IE (rxn46264)
molybdenum cofactor (xanthine dehydrogenase) (cpd34346): formula C10H10MoN5O8PS3, charge -3, mass 551.311; SMILES Nc1nc2c(c(=O)[nH]1)N[C@H]1C3=C([S][Mo](=[O])([O-])(=[S])[S]3)[C@@H](COP(=O)([O-])[O-])O[C@H]1N2; InChIKey WRQIDRNABWACQG-BKZHXLINSA-J; synonyms Mo(=O)2(=S)-molybdopterin cofactor; Mo(O)2(S)-molybdopterin cofactor; MoOOSDtpp-mP; sulfurated eukaryotic molybdenum cofactor; MetaCyc CPD-15871; reaction: L-Cysteine + Donor-H2 + MoCo (trioxyo) <=> H2O + L-Alanine + Acceptor + molybdenum cofactor (xanthine dehydrogenase) (rxn60587)
apicidin B (cpd34347): formula C33H47N5O6, charge 0, mass 609.764; SMILES CCC(=O)CCCCC[C@@H]1NC(=O)[C@H]2CCCN2C(=O)[C@H](C(C)CC)NC(=O)[C@H](Cc2cn(OC)c3ccccc23)NC1=O; InChIKey HZWIJOWMGPTNRA-LAYXVCJNSA-N; MetaCyc CPD-17971
cyanidin O-O-[6-O-(6-O-4-hydroxycinnamoyl-beta-D-glucosyl)-2-O-beta-D-xylosyl-beta-D-galactoside] (cpd34348): formula C41H43O22, charge -1, mass 887.777; SMILES O=c1cc2oc(-c3ccc(O)c(O)c3)c(O[C@H]3O[C@H](CO[C@@H]4O[C@H](C[O+]=C([O-])C=Cc5ccc(O)cc5)[C@@H](O)[C@H](O)[C@H]4O)[C@H](O)[C@H](O)[C@H]3O[C@@H]3OC[C@@H](O)[C@H](O)[C@H]3O)cc-2c(=O)[cH-]1; InChIKey DYTIPKHTTKWBTK-HXSZRKGKSA-M; synonyms cyanidin 3-O-[6-O-(4-coumaroyl)-beta-D-glucosyl-(1->6)]-[beta-D-xylosyl-(1->2)]-beta-D-galactoside; MetaCyc CPD-15000; reaction: 1-O-coumaroyl-beta-D-glucose + cyanidin 3-O-(6-O-beta-D-glucosyl-2-O-beta-D-xylosyl-beta-D-galactoside) <=> D-Glucose + H+ + cyanidin O-O-[6-O-(6-O-4-hydroxycinnamoyl-beta-D-glucosyl)-2-O-beta-D-xylosyl-beta-D-galactoside] (rxn45635)
2',4'-dimethoxy 4-hydroxy chalcone (cpd34349): formula C17H16O4, charge 0, mass 284.311; SMILES COc1ccc(C(=O)/C=C/c2ccc(O)cc2)c(OC)c1; InChIKey ATHWOBRNXTYZEM-BJMVGYQFSA-N; MetaCyc CPD-19565
5-phospho-D-arabinonate (cpd34351): formula C5H8O9P, charge -3, mass 243.087; SMILES O=C([O-])[C@@H](O)[C@H](O)[C@H](O)COP(=O)([O-])[O-]; InChIKey HNECGPFIYSOYHF-JJYYJPOSSA-K; MetaCyc CPD-18734
mercuric acetate (cpd34352): formula C4H6HgO4, charge 0, mass 318.679; SMILES CC(=O)[O-].CC(=O)[O-].[Hg+2]; InChIKey BRMYZIKAHFEUFJ-UHFFFAOYSA-L; synonyms mercuric diacetate; mercury (2+) acetate; mercury (II) acetate; MetaCyc CPD-17221
methyl (2S)-3-(1H-indol-3-yl)-2-isocyanopropanoate (cpd34353): formula C13H12N2O2, charge 0, mass 228.25; SMILES [C-]#[N+][C@@H](Cc1c[nH]c2ccccc12)C(=O)OC; InChIKey FXJQZEDJHCSNFQ-LBPRGKRZSA-N; MetaCyc CPD-20767
isourolithin A 3-O-glucuronide (cpd34355): formula C19H15O10, charge -1, mass 403.321; SMILES O=C([O-])[C@H]1O[C@@H](Oc2ccc3c(c2)oc(=O)c2ccc(O)cc23)[C@H](O)[C@@H](O)[C@@H]1O; InChIKey AAJFARBDABAXSP-KSPMYQCISA-M; MetaCyc CPD-20721; reaction: UDPglucuronate + 3,9-dihydroxy-urolithin => UDP + H+ + isourolithin A 3-O-glucuronide (rxn45358)
5'-demethoxy-6-methoxypodophyllotoxin (cpd34359): formula C22H22O8, charge 0, mass 414.411; SMILES COc1ccc([C@@H]2c3cc4c(c(OC)c3[C@H](O)C3COC(=O)C32)OCO4)cc1OC; InChIKey OUBXNLHKULQZHY-XDNBZFNLSA-N; MetaCyc CPD-16749; reaction: UDP-glucose + 5'-demethoxy-6-methoxypodophyllotoxin <=> UDP + H+ + 5'-demethoxy-6-methoxypodophyllotoxin 7-glucoside (rxn41891)
Ala-Ala (cpd34361): formula C6H12N2O3, charge 0, mass 160.172; SMILES C[C@H]([NH3+])C(=O)N[C@@H](C)C(=O)[O-]; InChIKey DEFJQIDDEAULHB-IMJSIDKUSA-N; synonyms L-Ala-L-Ala; L-alanyl-L-alanine; MetaCyc CPD-20348
4-(glutathion-S-yl)-fenclorim (cpd34362): formula C20H21ClN5O6S, charge -1, mass 494.929; SMILES [NH3+][C@@H](CCC(=O)N[C@@H](CSc1cc(Cl)nc(-c2ccccc2)n1)C(=O)NCC(=O)[O-])C(=O)[O-]; InChIKey ORMLEFSJTSCINS-STQMWFEESA-M; MetaCyc CPD-21192; reaction: GSH + Fenclorim <=> H+ + Cl- + 4-(glutathion-S-yl)-fenclorim (rxn45836)
ambiguine Q nitrile (cpd34364): formula C26H27ClN2, charge 0, mass 402.966; SMILES C=C[C@]1(C)C2=C3c4c([nH]c5cccc(c45)C(C)(C)[C@H]3C[C@H]1Cl)C(C)(C)C(C#N)=C2; InChIKey HFHQOKOLRORURO-KGVVXCLESA-N; MetaCyc CPD-20788
3,6-dideoxy-D-xylo-hexose (cpd34366): formula C6H12O4, charge 0, mass 148.158; SMILES C[C@@H](O)[C@H](O)C[C@@H](O)C=O; InChIKey GNTQICZXQYZQNE-HSUXUTPPSA-N; synonyms 3,6-eoxy-aldehydo-D-galactose; aldehydo-abequose; MetaCyc CPD-16410; reaction: 3,6-dideoxy-D-xylo-hexose <=> Abequose (rxn47474)
etopofos (cpd34367): formula C29H31O16P, charge -2, mass 666.528; SMILES COc1cc([C@@H]2c3cc4c(cc3[C@@H](O[C@@H]3O[C@@H]5CO[C@@H](C)O[C@H]5[C@H](O)[C@H]3O)[C@H]3COC(=O)[C@H]23)OCO4)cc(OC)c1OP(=O)([O-])[O-]; InChIKey LIQODXNTTZAGID-OCBXBXKTSA-L; synonyms etopophos; etoposide phosphate; MetaCyc CPD-17609
(2S,4S,6S,8S,10R,12R,14R,15R)-15-hydroxy-2,4,6,8,10,12,14-heptamethyl-triacontanoate (cpd34369): formula C37H73O3, charge -1, mass 565.982; SMILES CCCCCCCCCCCCCCC[C@@H](O)[C@H](C)C[C@H](C)C[C@H](C)C[C@H](C)C[C@H](C)C[C@H](C)C[C@H](C)C(=O)[O-]; InChIKey SPDPRVWYMSZLCQ-XPTSESCDSA-M; synonyms C37-hydroxyphthioceranate; C37-hydroxyphthioceranic acid; MetaCyc CPD-18708
methoxy-cis-mycolate (M. tuberculosis) (cpd34370): formula C86H169O4, charge -1, mass 1267.279; SMILES CCCCCCCCCCCCCCCCCCCCCC[C@@H](C(=O)[O-])[C@H](O)CCCCCCCCCCCCCCCCCCC1CC1CCCCCCCCCCCCCCC(C)CC[C@H](OC)[C@@H](C)CCCCCCCCCCCCCCCCCC; InChIKey KDYXEOJBERYEPR-MZVGKBSZSA-M; synonyms methoxy-cis-mycolic acid (M. tuberculosis); MetaCyc CPD-19456
aldehydo-D-gulose (cpd34373): formula C6H12O6, charge 0, mass 180.157; SMILES O=C[C@H](O)[C@H](O)[C@@H](O)[C@H](O)CO; InChIKey GZCGUPFRVQAUEE-FSIIMWSLSA-N; MetaCyc CPD-15620
1-C16:0-DCA-2-LPA (cpd34377): formula C19H34O9P, charge -3, mass 437.446; SMILES O=C([O-])CCCCCCCCCCCCCCC(=O)OC[C@@H](O)COP(=O)([O-])[O-]; InChIKey LSETUZAYSCHYKL-QGZVFWFLSA-K; synonyms 1-C16:0-alpha,omega-dicarboxyl-2-lysophosphatidate; 1-alpha,omega-hexadecanedioyl-2-lysophosphatidic acid; 1-alpha,omega-hexadecanedioyl-glycerol-3-phosphate; sn-1-C16:0-DCA-LPA; MetaCyc CPD-14828; reaction: Glycerol-3-phosphate + 16-carboxy-hexadecanoyl-CoA <=> CoA + 1-C16:0-DCA-2-LPA (rxn43883)
sucrose 2-acetyl-3-(2-methyl)butyryl-3'-isovalerate (cpd34378): formula C24H40O14, charge 0, mass 552.572; SMILES CCC(C)C(=O)O[C@H]1[C@H](O)[C@@H](CO)O[C@H](O[C@]2(CO)O[C@H](CO)[C@@H](O)[C@@H]2OC(=O)CC(C)C)[C@@H]1OC(C)=O; InChIKey GVAVLEXTJDPJCD-UKGHBXPESA-N; synonyms 2-acetyl-3-(2-methyl)butanoyl-3'-isovaleroyl-sucrose; sucrose 2-acetyl-3-(2-methyl)butyryl-3'-isovaleric acid; MetaCyc CPD-19621
(+)-neocarzinostatin chromophore aglycone (cpd34379): formula C28H20O9, charge 0, mass 500.461; SMILES COc1cc(C)c2ccc(O)c(C(=O)O[C@@H]3C=C4C#C[C@]5([C@H]6COC(=O)O6)O[C@@H]5C#C/C=C\4[C@H]3O)c2c1; InChIKey AFVIOXHQBSKNGE-OCAMPWMJSA-N; MetaCyc CPD-16520
5-phospho-D-arabinonohydroxamate (cpd34382): formula C5H10NO9P, charge -2, mass 259.109; SMILES O=C(NO)[C@@H](O)[C@H](O)[C@H](O)COP(=O)([O-])[O-]; InChIKey OHQFMJPEBPCIEQ-JJYYJPOSSA-L; synonyms 5-phospho-D-arabinonohydroxamic acid; MetaCyc CPD-15157
mupirocin W5 (cpd34386): formula C24H41O8, charge -1, mass 457.583; SMILES C/C(=C\C(=O)OCCCCCCC(=O)[O-])C[C@H](O)[C@H](O)[C@H](O)[C@H](C)C/C=C/[C@@H](C)[C@H](C)O; InChIKey CXUZALJPVJUKFQ-DUPCXBLISA-M; MetaCyc CPD-21461
1'-deoxy-abscisate (cpd34389): formula C15H19O3, charge -1, mass 247.313; SMILES CC1=CC(=O)CC(C)(C)[C@H]1/C=C/C(C)=C\C(=O)[O-]; InChIKey FCRACOPGPMPSHN-NTUGQGQXSA-M; synonyms 1'-deoxy-abscisic acid; MetaCyc CPD-20094
florfenicol (cpd34390): formula C12H14Cl2FNO4S, charge 0, mass 358.211; SMILES CS(=O)(=O)c1ccc([C@@H](O)[C@@H](CF)NC(=O)C(Cl)Cl)cc1; InChIKey AYIRNRDRBQJXIF-NXEZZACHSA-N; MetaCyc CPD-21282
2,5-Dihydroxy-3,6-bis(4-hydroxyphenyl)-1,4-benzoquinone (cpd34391): formula C18H11O6, charge -1, mass 324.289; SMILES O=C1C(O)=C(c2ccc(O)cc2)C(=O)C([O-])=C1c1ccc(O)cc1; InChIKey FKQQKMGWCJGUCS-UHFFFAOYSA-M; synonyms atromentin; MetaCyc CPD-14619; reaction: 2 ATP + 2 p-hydroxyphenylpyruvate => 2 PPi + 2 AMP + H+ + 2,5-Dihydroxy-3,6-bis(4-hydroxyphenyl)-1,4-benzoquinone (rxn45370)
isodesmosine (cpd34392): formula C24H40N5O8, charge 1, mass 526.609; SMILES [NH3+]C(CCCC[n+]1cc(CCC([NH3+])C(=O)[O-])cc(CCC([NH3+])C(=O)[O-])c1CCCC([NH3+])C(=O)[O-])C(=O)[O-]; InChIKey RGXCTRIQQODGIZ-UHFFFAOYSA-O; MetaCyc CPD-20416
D-allo-isoleucine (cpd34393): formula C6H13NO2, charge 0, mass 131.174; SMILES CC[C@H](C)[C@@H]([NH3+])C(=O)[O-]; InChIKey AGPKZVBTJJNPAG-CRCLSJGQSA-N; synonyms (2R,3S)-2-azaniumyl-3-methylpentanoate; MetaCyc CPD-17659; ChEBI 85306; reaction: L-Isoleucine <=> D-allo-isoleucine (rxn41813)
3-hydroxy-4-methylnonanoate (cpd34394): formula C10H19O3, charge -1, mass 187.258; SMILES CCCCCC(C)C(O)CC(=O)[O-]; InChIKey DKHBPKDDJNXAAP-UHFFFAOYSA-M; MetaCyc CPD-21097
aureochelin (cpd34397): MetaCyc CPD-21049
guaia-4,6-diene (cpd34399): formula C15H24, charge 0, mass 204.355; SMILES CC1=C2C=C(C(C)C)CCC(C)C2CC1; InChIKey HLXDFKWNOTZIEI-UHFFFAOYSA-N; synonyms 3,8-dimethyl-5-(propan-2-yl)-1,2,6,7,8,8a-hexahydroazulene; 5-isopropyl-3,8-dimethyl-1,2,6,7,8,8a-hexahydroazulene; MetaCyc CPD-20225; ChEBI 138049; reaction: Farnesyldiphosphate => PPi + guaia-4,6-diene (rxn44126)
2,2-dimethylpropanoate (cpd34401): formula C5H9O2, charge -1, mass 101.125; SMILES CC(C)(C)C(=O)[O-]; InChIKey IUGYQRQAERSCNH-UHFFFAOYSA-M; synonyms pivalate; pivalic acid; MetaCyc CPD-19875
5-formylferulate (cpd34402): formula C11H9O5, charge -1, mass 221.189; SMILES COc1cc(/C=C/C(=O)[O-])cc(C=O)c1O; InChIKey CDBKCIOGROFMEO-NSCUHMNNSA-M; MetaCyc CPD-17081; reaction: O2 + (2E)-3-{4-hydroxy-3-[(E)-2-(4-hydroxy-3-methoxyphenyl)ethenyl]-5-methoxyphenyl}prop-2-enoate => Vanillin + 5-formylferulate (rxn40796)
(10Z)-heptadec-10-enoate (cpd34403): formula C17H31O2, charge -1, mass 267.431; SMILES CCCCCC/C=C\CCCCCCCCC(=O)[O-]; InChIKey GDTXICBNEOEPAZ-FPLPWBNLSA-M; synonyms 10-cis-heptadecenoate; 10-cis-heptadecenoic acid; 10Z-heptadecenoate; MetaCyc CPD-15680
cyclo(Gly-Phe) (cpd34404): formula C11H12N2O2, charge 0, mass 204.228; SMILES O=C1CNC(=O)[C@H](Cc2ccccc2)N1; InChIKey UZOJHXFWJFSFAI-VIFPVBQESA-N; synonyms cyclo(L-phenylalanyl-glycyl); cyclo(Phe-Gly); cyclo(glycyl-L-phenylalanyl); MetaCyc CPD-20371
L-leucyl-L-glutamate (cpd34407): formula C11H19N2O5, charge -1, mass 259.281; SMILES CC(C)C[C@H]([NH3+])C(=O)N[C@@H](CCC(=O)[O-])C(=O)[O-]; InChIKey NFNVDJGXRFEYTK-YUMQZZPRSA-M; synonyms Leu-Glu; MetaCyc CPD-20383
pseudolycorine (cpd34408): formula C16H20NO4, charge 1, mass 289.33; SMILES COc1cc2c(cc1O)C[NH+]1CCC3=C[C@H](O)[C@@H](O)[C@@H]2[C@@H]31; InChIKey QSZYHDFXRRMLLX-ARLBYUKCSA-O; MetaCyc CPD-19437
Gal-beta-(1,4)-GlcNAc-beta-(1,3)-Gal-beta-(1,4)-Glc (cpd34410): formula C26H45NO21, charge 0, mass 707.636; SMILES CC(=O)N[C@H]1[C@H](O[C@H]2[C@@H](O)[C@@H](CO)O[C@@H](O[C@H]3[C@H](O)[C@@H](O)C(O)O[C@@H]3CO)[C@@H]2O)O[C@H](CO)[C@@H](O[C@@H]2O[C@H](CO)[C@H](O)[C@H](O)[C@H]2O)[C@@H]1O; InChIKey IEQCXFNWPAHHQR-YKLSGRGUSA-N; synonyms LNnT; beta-D-Gal-(1->4)-beta-D-GlcNAc-(1->3)-beta-D-Gal-(1->4)-D-Glc; lacto-N-neotetraose; MetaCyc CPD-16472
C35-PPM (cpd34414): formula C41H76O9P, charge -1, mass 744.02; SMILES C/C(=C/COP(=O)([O-])O[C@@H]1O[C@H](CO)[C@@H](O)[C@H](O)[C@@H]1O)CC/C=C(\C)CC/C=C(\C)CCCC(C)CCCC(C)CCCC(C)CCCC(C)C; InChIKey DCOZMBMFGUCCLJ-SBAOAUTMSA-M; synonyms heptaprenylphospho-beta-D-mannose; MetaCyc CPD-19968